HMGA2 (high mobility group AT-hook 2)
Homo sapiens, CollecTRI2

Regulator class: DNA-binding transcription factor
Content: signed links from curated resources and from text mining of abstracts (ExTRI2); counts in brackets are statements of an increase or a decrease

Activated targets (117):
- AKT1 (AKT serine/threonine kinase 1): ExTRI2 (3 up, 0 down); PMID 33315504, 29790226, 30808686
- ALDH1A1 (aldehyde dehydrogenase 1 family member A1): ExTRI2 (2 up, 0 down); PMID 28337375, 35764101
- ANLN (anillin, actin binding protein): ExTRI2; PMID 32413362
- AR (androgen receptor): ExTRI2; PMID 23184966
- ATG10 (autophagy related 10): ExTRI2 (2 up, 0 down); PMID 28510366
- ATG12 (autophagy related 12): ExTRI2 (2 up, 0 down); PMID 28510366
- ATG5 (autophagy related 5): ExTRI2 (2 up, 0 down); PMID 28510366
- AXIN2 (axin 2): ExTRI2; PMID 30563890
- BCL2 (BCL2 apoptosis regulator): ExTRI2 (5 up, 0 down); PMID 35118889, 29487700, 31173171, 30416649, 26250458
- BMI1 (BMI1 proto-oncogene, polycomb ring finger): ExTRI2; PMID 35764101
- CCL2 (C-C motif chemokine ligand 2): ExTRI2; PMID 34976223
- CCL5 (C-C motif chemokine ligand 5): ExTRI2 (4 up, 1 down); PMID 11801530, 26238785
- CCNA2 (cyclin A2): ExTRI2, SIGNOR (9 up, 3 down); PMID 14645522, 30402842, 17324944, 26240284, 22967378, 26242267, 17005673
- CCNB1 (cyclin B1): ExTRI2; PMID 27071802
- CCNB2 (cyclin B2): ExTRI2, TFactS (2 up, 1 down); PMID 19223528, 22967378
- CCND1 (cyclin D1): ExTRI2 (3 up, 0 down); PMID 27071802, 34733367, 35118889
- CD44 (CD44 molecule (IN blood group)): ExTRI2 (3 up, 0 down); PMID 28337375, 35764101
- CDH2 (cadherin 2): ExTRI2 (7 up, 1 down); PMID 26250458, 34913073, 29138866, 28651497, 35439951, 25845850, 30416649, 31118815
- CDK4 (cyclin dependent kinase 4): ExTRI2; PMID 34733367
- CDK6 (cyclin dependent kinase 6): ExTRI2; PMID 35118889
- CHEK1 (checkpoint kinase 1): ExTRI2; PMID 23479505
- COL11A2 (collagen type XI alpha 2 chain): ExTRI2, TRRUST (2 up, 0 down); PMID 16375854
- CSF1 (colony stimulating factor 1): ExTRI2; PMID 33363387
- CTNNB1 (catenin beta 1): ExTRI2 (7 up, 1 down); PMID 34122637, 34733367, 28337375, 27186400, 31910357, 31173171, 30563890, 36809792
- CXCL8 (C-X-C motif chemokine ligand 8): ExTRI2; PMID 34680349
- DVL2 (dishevelled segment polarity protein 2): ExTRI2 (2 up, 0 down); PMID 29515783
- E2F1 (E2F transcription factor 1): ExTRI2 (6 up, 1 down); PMID 22199144, 21472347, 16766265, 35118889, 16914062
- EGF (epidermal growth factor): ExTRI2; PMID 32868105
- EP300 (EP300 lysine acetyltransferase): ExTRI2; PMID 23696899
- ESR1 (estrogen receptor 1): ExTRI2 (2 up, 0 down); PMID 32592217
- EZH2 (enhancer of zeste 2 polycomb repressive complex 2 subunit): ExTRI2 (2 up, 0 down); PMID 30563890
- FAM215A (family with sequence similarity 215 member A): ExTRI2; PMID 38116552
- FGF2 (fibroblast growth factor 2): ExTRI2; PMID 31109142, 32868105
- FLT1 (fms related receptor tyrosine kinase 1): ExTRI2 (2 up, 0 down); PMID 34913073, 32868105
- FN1 (fibronectin 1): ExTRI2 (3 up, 0 down); PMID 26964871, 29974827, 33116628
- FOSL1 (FOS like 1, AP-1 transcription factor subunit): ExTRI2, GEREDB (4 up, 0 down); PMID 9311991, 9690519, 24807963, 33024270
- FOXL2 (forkhead box L2): ExTRI2 (2 up, 0 down); PMID 28119367
- FOXM1 (forkhead box M1): ExTRI2; PMID 27259253
- FZD2 (frizzled class receptor 2): ExTRI2 (2 up, 0 down); PMID 24661562, 28637665
- HAS2 (hyaluronan synthase 2): ExTRI2; PMID 30194979
- HBB (hemoglobin subunit beta): ExTRI2; PMID 21075288
- HBG1 (hemoglobin subunit gamma 1): ExTRI2 (2 up, 0 down); PMID 27861570
- HIF1A (hypoxia inducible factor 1 subunit alpha): ExTRI2; PMID 33315504
- HK2 (hexokinase 2): ExTRI2; PMID 37360090
- IFNB1 (interferon beta 1): ExTRI2, TFactS; PMID 15755872, 12693954
- IGF2BP2 (insulin like growth factor 2 mRNA binding protein 2): ExTRI2, TRRUST (6 up, 0 down); PMID 17426251, 22513850, 35293050, 23331702, 29790226, 32868105, 33452460, 23177649 and 1 more
- IGFBP2 (insulin like growth factor binding protein 2): ExTRI2; PMID 34547256
- IGFBP3 (insulin like growth factor binding protein 3): ExTRI2; PMID 15764170
- IL11 (interleukin 11): ExTRI2, CytReg (4 up, 0 down); PMID 26964871
- IL1B (interleukin 1 beta): ExTRI2; PMID 28502886
- IL2RG (interleukin 2 receptor subunit gamma): ExTRI2; PMID 17305714
- IL6 (interleukin 6): ExTRI2 (2 up, 0 down); PMID 28502886, 34680349
- IL7R (interleukin 7 receptor): ExTRI2; PMID 17305714
- IRF5 (interferon regulatory factor 5): ExTRI2; PMID 28802150
- ITGA2 (integrin subunit alpha 2): ExTRI2; PMID 28119367
- JAG1 (jagged canonical Notch ligand 1): ExTRI2; PMID 29974827
- JUNB (JunB proto-oncogene, AP-1 transcription factor subunit): ExTRI2, GEREDB (4 up, 0 down); PMID 9690519, 9311991
- KAT2A (lysine acetyltransferase 2A): ExTRI2; PMID 23696899
- KAT2B (lysine acetyltransferase 2B): ExTRI2; PMID 23696899
- KDR (kinase insert domain receptor): ExTRI2 (2 up, 0 down); PMID 34913073, 32868105
- KLF4 (KLF transcription factor 4): ExTRI2; PMID 30917918
- LIN28A (lin-28 RNA binding posttranscriptional regulator A): ExTRI2 (3 up, 0 down); PMID 27920151
- LY6E (lymphocyte antigen 6 family member E): ExTRI2, NTNU Curated; PMID 10395674
- MAP1LC3A (microtubule associated protein 1 light chain 3 alpha): ExTRI2 (2 up, 0 down); PMID 32866567
- MMP2 (matrix metallopeptidase 2): ExTRI2 (7 up, 1 down); PMID 28830677, 26250458, 29733521, 26684800, 34913073, 30416649, 30049846
- MMP9 (matrix metallopeptidase 9): ExTRI2 (6 up, 1 down); PMID 28830677, 27755958, 26250458, 34913073, 26684800, 30416649, 30049846, 33536018
- MSI2 (musashi RNA binding protein 2): ExTRI2; PMID 31053152
- MTOR (mechanistic target of rapamycin kinase): ExTRI2; PMID 28487599, 36931542
- MYOD1 (myogenic differentiation 1): ExTRI2; PMID 16007198
- MYOG (myogenin): ExTRI2; PMID 16007198
- NAMPT (nicotinamide phosphoribosyltransferase): ExTRI2; PMID 30289618
- NANOG (Nanog homeobox): ExTRI2 (3 up, 0 down); PMID 30917918, 30654938, 25927523
- NOS3 (nitric oxide synthase 3): ExTRI2; PMID 33315504
- NOTCH2 (notch receptor 2): ExTRI2; PMID 29974827
- NOTCH3 (notch receptor 3): ExTRI2; PMID 29974827
- PARP1 (poly(ADP-ribose) polymerase 1): ExTRI2 (2 up, 0 down); PMID 30289618
- PECAM1 (platelet and endothelial cell adhesion molecule 1): ExTRI2; PMID 34913073
- PINK1 (PTEN induced kinase 1): ExTRI2 (2 up, 0 down); PMID 32866567
- PLAG1 (PLAG1 zinc finger): ExTRI2 (7 up, 0 down); PMID 24516594, 31442350, 36009517, 26787895, 35822448
- PLAU (plasminogen activator, urokinase): ExTRI2; PMID 27259253
- POU1F1 (POU class 1 homeobox 1): ExTRI2, TRRUST (4 up, 0 down); PMID 22199144, 33927188
- POU5F1 (POU class 5 homeobox 1): ExTRI2 (2 up, 0 down); PMID 28337375, 25858147, 37360090
- PPARG (peroxisome proliferator activated receptor gamma): ExTRI2 (4 up, 0 down); PMID 26966068, 32651705, 32466162, 30711544
- PROM1 (prominin 1): ExTRI2; PMID 35764101
- PTK2 (protein tyrosine kinase 2): ExTRI2 (2 up, 0 down); PMID 28830677
- PTPRC (protein tyrosine phosphatase receptor type C): ExTRI2; PMID 17305714
- RHO (rhodopsin): ExTRI2, GEREDB, NTNU Curated (2 up, 0 down); PMID 15755872
- RHOA (ras homolog family member A): ExTRI2; PMID 25725129
- RPS6KB1 (ribosomal protein S6 kinase B1): ExTRI2; PMID 28487599
- SDC2 (syndecan 2): ExTRI2; PMID 23975428
- SLC2A1 (solute carrier family 2 member 1): ExTRI2; PMID 35367424
- SLC2A4 (solute carrier family 2 member 4): ExTRI2 (3 up, 0 down); PMID 29693142
- SMAD2 (SMAD family member 2): ExTRI2 (2 up, 0 down); PMID 29138866, 35401112
- SMAD3 (SMAD family member 3): ExTRI2; PMID 26025649
- SNAI1 (snail family transcriptional repressor 1): ExTRI2, TRRUST, NTNU Curated (15 up, 2 down); PMID 22241470, 19179606, 18832382, 23599793, 35388172, 28337375, 26818837, 19153603 and 8 more
- SNAI2 (snail family transcriptional repressor 2): ExTRI2 (10 up, 0 down); PMID 37268162, 25218351, 35764101, 29974827, 26250458, 34913073, 16831886, 19288218
- SOX2 (SRY-box transcription factor 2): ExTRI2, NTNU Curated (7 up, 0 down); PMID 24332177, 30654938, 28337375, 35764101, 24898358, 32634132, 25858147
- SOX9 (SRY-box transcription factor 9): ExTRI2; PMID 36026443
- SREBF1 (sterol regulatory element binding transcription factor 1): ExTRI2; PMID 29693142
- STAT3 (signal transducer and activator of transcription 3): ExTRI2; PMID 34976223
- STC2 (stanniocalcin 2): ExTRI2 (2 up, 0 down); PMID 35353897, 26165228
- TGFA (transforming growth factor alpha): ExTRI2; PMID 32868105
- TGFB1 (transforming growth factor beta 1): ExTRI2; PMID 29138866, 25368430
- TGFBR2 (transforming growth factor beta receptor 2): ExTRI2 (2 up, 0 down); PMID 23722545, 26025649
- TGFBR3 (transforming growth factor beta receptor 3): ExTRI2; PMID 24305048, 25368430
- TNF (tumor necrosis factor): ExTRI2; PMID 28502886
- TOP2A (DNA topoisomerase II alpha): ExTRI2; PMID 31271486
- TWIST1 (twist family bHLH transcription factor 1): ExTRI2, NTNU Curated (11 up, 1 down); PMID 22241470, 28533522, 27878307, 37851521, 23599793, 27809392, 30177390, 29138866 and 2 more
- TWIST2 (twist family bHLH transcription factor 2): ExTRI2; PMID 29138866
- VEGFA (vascular endothelial growth factor A): ExTRI2 (3 up, 1 down); PMID 34913073, 31109142, 33315504, 32868105
- VIM (vimentin): ExTRI2 (9 up, 0 down); PMID 34122637, 27755958, 27186400, 26242267, 26250458, 30177390, 28651497, 24571540 and 4 more
- WNT2 (Wnt family member 2): ExTRI2; PMID 36809792
- WNT3A (Wnt family member 3A): ExTRI2; PMID 34122637
- WNT5A (Wnt family member 5A): ExTRI2; PMID 34122637
- XIAP (X-linked inhibitor of apoptosis): ExTRI2; PMID 31173171
- YAP1 (Yes1 associated transcriptional regulator): ExTRI2; PMID 33307962
- ZEB1 (zinc finger E-box binding homeobox 1): ExTRI2 (2 up, 0 down); PMID 34913073, 31118815

Repressed targets (51):
- ATF4 (activating transcription factor 4): ExTRI2; PMID 36473502
- BAX (BCL2 associated X, apoptosis regulator): ExTRI2 (1 up, 2 down); PMID 31173171, 30416649, 26250458
- CASP3 (caspase 3): ExTRI2 (0 up, 4 down); PMID 30825204, 35118889, 29487700, 31173171
- CASP9 (caspase 9): ExTRI2 (0 up, 2 down); PMID 30825204, 35118889
- CD24 (CD24 molecule): ExTRI2; PMID 20576167
- CDH1 (cadherin 1): ExTRI2, TRRUST (4 up, 20 down); PMID 19179606, 18832382, 25492890, 27755958, 31910357, 35439951, 26250458, 25845850 and 15 more
- CDH5 (cadherin 5): ExTRI2 (1 up, 1 down); PMID 28533522
- CDKN1A (cyclin dependent kinase inhibitor 1A): ExTRI2 (1 up, 2 down); PMID 29790226, 23276696, 23969248
- CDKN1B (cyclin dependent kinase inhibitor 1B): ExTRI2 (0 up, 3 down); PMID 36102493
- CDKN2A (cyclin dependent kinase inhibitor 2A): ExTRI2, GEREDB (2 up, 15 down); PMID 20074583, 18957199, 21456046, 26403224, 20544840, 25236537, 18983959, 24145240 and 5 more
- CDKN2D (cyclin dependent kinase inhibitor 2D): ExTRI2 (0 up, 3 down); PMID 18957199, 20074583
- CDKN3 (cyclin dependent kinase inhibitor 3): ExTRI2; PMID 36102493
- CIDEA (cell death inducing DFFA like effector a): ExTRI2; PMID 17305714
- COX4I1 (cytochrome c oxidase subunit 4I1): ExTRI2 (1 up, 1 down); PMID 36116352
- CXCR4 (C-X-C motif chemokine receptor 4): ExTRI2; PMID 21873975
- ERCC1 (ERCC excision repair 1, endonuclease non-catalytic subunit): ExTRI2; PMID 14627817
- FGFR1 (fibroblast growth factor receptor 1): ExTRI2; PMID 26888666
- GATA6 (GATA binding protein 6): ExTRI2; PMID 24661562
- GGH (gamma-glutamyl hydrolase): ExTRI2; PMID 15764170
- GLB1 (galactosidase beta 1): ExTRI2; PMID 23072816
- IGF1 (insulin like growth factor 1): ExTRI2 (1 up, 1 down); PMID 15483073, 15764170, 2004558
- ITGA1 (integrin subunit alpha 1): ExTRI2; PMID 22726539
- IVNS1ABP (influenza virus NS1A binding protein): ExTRI2 (1 up, 1 down); PMID 36116352
- KRAS (KRas proto-oncogene, GTPase): ExTRI2; PMID 32068957
- LIN28B (lin-28 RNA binding posttranscriptional regulator B): ExTRI2; PMID 21533284
- LUM (lumican): ExTRI2; PMID 21224353
- MIA (MIA SH3 domain containing): TFactS; PMID 17914116
- MIR200B (microRNA 200b): ExTRI2; PMID 23975428
- MIR33B (microRNA 33b): ExTRI2; PMID 27609581
- MIR34A (microRNA 34a): ExTRI2; PMID 27245202
- MIRLET7C (microRNA let-7c): ExTRI2; PMID 18413822
- MMP1 (matrix metallopeptidase 1): ExTRI2; PMID 21873975
- MYC (MYC proto-oncogene, bHLH transcription factor): ExTRI2 (1 up, 1 down); PMID 24807963, 31910357, 30563890
- NUP62 (nucleoporin 62): ExTRI2 (1 up, 1 down); PMID 28510366
- PCNA (proliferating cell nuclear antigen): ExTRI2; PMID 37360090
- PHYH (phytanoyl-CoA 2-hydroxylase): ExTRI2; PMID 17305714
- PML (PML nuclear body scaffold): ExTRI2 (0 up, 2 down); PMID 18413806
- POSTN (periostin): ExTRI2; PMID 31207579
- PPARA (peroxisome proliferator activated receptor alpha): ExTRI2; PMID 17305714
- PRKDC (protein kinase, DNA-activated, catalytic subunit): ExTRI2; PMID 19549901
- PTEN (phosphatase and tensin homolog): ExTRI2; PMID 28522832
- SCNN1A (sodium channel epithelial 1 subunit alpha): ExTRI2, SIGNOR (0 up, 8 down); PMID 11390395
- SPP1 (secreted phosphoprotein 1): ExTRI2; PMID 21873975
- SQSTM1 (sequestosome 1): ExTRI2; PMID 32592217
- SRD5A2 (steroid 5 alpha-reductase 2): ExTRI2; PMID 38075788
- TET1 (tet methylcytosine dioxygenase 1): ExTRI2; PMID 23716660
- TJP1 (tight junction protein 1): ExTRI2; PMID 29974827
- TP53 (tumor protein p53): ExTRI2 (2 up, 2 down); PMID 38116552, 32068957, 23969248, 30175854
- WNT11 (Wnt family member 11): ExTRI2; PMID 24661562
- WNT2B (Wnt family member 2B): ExTRI2; PMID 24661562
- WNT7B (Wnt family member 7B): ExTRI2; PMID 24661562

Targets with no sign in the literature, given a positive sign by the database's default rules (45):
- AXL (AXL receptor tyrosine kinase): ExTRI2; PMID 33024270
- INS (insulin): ExTRI2; PMID 37148171
- ASPH (aspartate beta-hydroxylase): ExTRI2; PMID 32719345
- TYMS (thymidylate synthetase): ExTRI2; PMID 33024270
- LPP (LIM domain containing preferred translocation partner in lipoma): ExTRI2; PMID 19528502
- MYBL2 (MYB proto-oncogene like 2): ExTRI2; PMID 32792525
- IGF2 (insulin like growth factor 2): ExTRI2; PMID 36009517, 28796236
- MIR17HG (miR-17-92a-1 cluster host gene): ExTRI2; PMID 25232279
- ID2 (inhibitor of DNA binding 2): ExTRI2; PMID 16831886
- COX6C (cytochrome c oxidase subunit 6C): ExTRI2; PMID 10679920
- LILRB1 (leukocyte immunoglobulin like receptor B1): ExTRI2; PMID 25232279
- INHBC (inhibin subunit beta C): ExTRI2; PMID 32577156
- MSTN (myostatin): ExTRI2; PMID 32068957
- CDK13 (cyclin dependent kinase 13): ExTRI2; PMID 34513922
- BGLAP (bone gamma-carboxyglutamate protein): ExTRI2; PMID 29917180
- RUNX2 (RUNX family transcription factor 2): ExTRI2; PMID 29917180
- GDF11 (growth differentiation factor 11): ExTRI2; PMID 32577156
- IBSP (integrin binding sialoprotein): ExTRI2; PMID 29917180
- MIR98 (microRNA 98): ExTRI2; PMID 31234706
- TIMP3 (TIMP metallopeptidase inhibitor 3): ExTRI2; PMID 18433744
- RAD51B (RAD51 paralog B): ExTRI2; PMID 26787895
- ACKR3 (atypical chemokine receptor 3): ExTRI2; PMID 12118328
- HNF4A (hepatocyte nuclear factor 4 alpha): ExTRI2; PMID 18433744
- MIR221 (microRNA 221): ExTRI2; PMID 25232279
- BCL2A1 (BCL2 related protein A1): ExTRI2; PMID 12665576
- COG5 (component of oligomeric golgi complex 5): ExTRI2; PMID 20804914
- TNC (tenascin C): ExTRI2; PMID 18433744
- TCF4 (transcription factor 4): ExTRI2; PMID 30563890
- HES5 (hes family bHLH transcription factor 5): ExTRI2; PMID 25316189
- S100A4 (S100 calcium binding protein A4): ExTRI2; PMID 31581665
- MIR26A1 (microRNA 26a-1): ExTRI2; PMID 25232279
- RGS2 (regulator of G protein signaling 2): ExTRI2; PMID 32068957
- LOX (lysyl oxidase): ExTRI2; PMID 23975428
- IGFBP1 (insulin like growth factor binding protein 1): ExTRI2; PMID 36102493
- VEGFC (vascular endothelial growth factor C): ExTRI2; PMID 31109142
- TLR4 (toll like receptor 4): ExTRI2; PMID 35966335
- ACVR1B (activin A receptor type 1B): ExTRI2; PMID 32577156
- TSC2 (TSC complex subunit 2): GEREDB; PMID 12097287
- MIR331 (microRNA 331): ExTRI2; PMID 25232279
- AQP5 (aquaporin 5): ExTRI2; PMID 17305714
- LEF1 (lymphoid enhancer binding factor 1): ExTRI2; PMID 30563890
- PRL (prolactin): ExTRI2; PMID 16322327
- SPARC (secreted protein acidic and cysteine rich): ExTRI2; PMID 33024270
- WIF1 (Wnt inhibitory factor 1): ExTRI2; PMID 17171686
- INHBE (inhibin subunit beta E): ExTRI2; PMID 32577156
